(S)-beta-tyrosine adenylation enzyme
KEGG ortholog K21182
Symbol: sgcC1, mdpC1
EC: 6.2.1.-

Reactions catalysed
* ATP + (S)-beta-Tyrosine + Peptidyl-carrier protein <=> AMP + Diphosphate + (S)-beta-Tyrosyl-[pcp] (R11367)

Pathways
* Biosynthesis of enediyne antibiotics (map01059)
* Metabolic pathways (map01100)
* Biosynthesis of secondary metabolites (map01110)

Modules
* C-1027 beta-amino acid moiety biosynthesis, tyrosine => 3-chloro-4,5-dihydroxy-beta-phenylalanyl-PCP (M00827)
* Maduropeptin beta-hydroxy acid moiety biosynthesis, tyrosine => 3-(4-hydroxyphenyl)-3-oxopropanoyl-PCP (M00828)

Cross-references
* COG: COG1020

References
* Liu W et al. Biosynthesis of the enediyne antitumor antibiotic C-1027. Science 297:1170-3 (2002) PMID:12183628 [sgcC1]
* Van Lanen SG et al. Characterization of the maduropeptin biosynthetic gene cluster from Actinomadura madurae ATCC 39144 supporting a unifying paradigm for enediyne biosynthesis. J Am Chem Soc 129:13082-94 (2007) PMID:17918933 [mdpC1]
* Van Lanen SG et al. Substrate specificity of the adenylation enzyme SgcC1 involved in the biosynthesis of the enediyne antitumor antibiotic C-1027. J Biol Chem 281:29633-40 (2006) doi:10.1074/jbc.M605887200
